chlorophyllide a (cpd41191) in ModelSEED biochemistry

formula C35H33MgN4O5, charge -1; SMILES C=Cc1c(C)c2[n]3c1=CC1=[N+]4C(=Cc5c(C)c6c7[n]5[Mg-2]34[N+]3=C(C=2)[C@@H](C)[C@H](CCC(=O)[O-])C3=C7C(C(=O)OC)C6=O)C(CC)=C1C; InChIKey PPQHIMDTWVHBAH-QVANUWDUSA-M

ChEBI 83348

Formed in:
- 3-devinyl-3-(1-hydroxyethyl)chlorophyllide a => H2O + chlorophyllide a (rxn48951)
- ADP + Phosphate + 3-deacetyl-3-vinylbacteriochlorophyllide a + 2 oxidized [2Fe-2S]-[ferredoxin] <=> H2O + ATP + H+ + chlorophyllide a + 2 reduced [2Fe-2S]-[ferredoxin] (rxn50597)
- H2O + Chlorophyll a <=> 2 H+ + Phytol + chlorophyllide a (rxn50744)
Consumed in:
- NADP + chlorophyllide a <=> NADPH + H+ + protochlorophyllide a (rxn48666)
- NADP + chlorophyllide a <=> NADPH + H+ + 3,8-divinyl chlorophyllide a (rxn48909)
- 2 H+ + Phytyl diphosphate + chlorophyllide a <=> PPi + Chlorophyll a (rxn49131)
- NADPH + O2 + H+ + chlorophyllide a => H2O + NADP + 7(1)-hydroxychlorophyllide a (rxn49495)
- 2 ADP + 2 Phosphate + chlorophyllide a + oxidized 2[4Fe-4S]-[ferredoxin] <=> 2 H2O + 2 ATP + protochlorophyllide a + reduced 2[4Fe-4S]-[ferredoxin] (rxn49815)
- 2 NADPH + 2 O2 + 2 H+ + chlorophyllide a => 3 H2O + 2 NADP + chlorophyllide b (rxn49952)
- H2O + chlorophyllide a + 2 oxidized [2Fe-2S]-[ferredoxin] <=> 2 H+ + 7(1)-hydroxychlorophyllide a + 2 reduced [2Fe-2S]-[ferredoxin] (rxn50030)
- chlorophyllide a + 2 oxidized [2Fe-2S]-[ferredoxin] <=> 2 H+ + 3,8-divinyl chlorophyllide a + 2 reduced [2Fe-2S]-[ferredoxin] (rxn52712)
- H2O + chlorophyllide a <=> CO2 + Methanol + 8-ethyl-12-methyl-3-vinylbacteriochlorophyllide d (rxn52760)
- 2 H+ + chlorophyllide a <=> Mg + Pheophorbide a (rxn53361)